Organism: Homo sapiens
Source: HGNC, functional category of intercellular communication
Parent category: ligand

Members (5):
- NTN1, NTN3, NTN4, NTN5, NTNG2

Category: netrin